OXA
Homo sapiens, MitoCarta3.0 (Rath et al. 2021, PMID:33174596)

Parent terms: is a Protein import and sorting

Members (1):
- OXA1L (OXA1L mitochondrial inner membrane insertase): (inner membrane)
